MNXR163390: GDP-beta-L-fucose:beta-D-galactosyl-(1->4)-N-acetyl-beta-D-glucosaminyl-R alpha-(1,2)-L-fucosyltransferase (configuration-inverting)

Reaction: GDP + an alpha-L-Fuc-(1->2)-beta-D-Gal-(1->4)-beta-D-GlcNAc derivative = GDP-beta-L-fucose + beta-D-Galactosyl-(1->4)-N-acetyl-beta-D-glucosaminyl-R
Not balanced or not checked.
EC numbers: 2.4.1.344 (type 2 galactoside alpha-(1,2)-fucosyltransferase)

The same reaction in each source database:
- KEGG R11601 (GDP-beta-L-fucose:beta-D-galactosyl-(1->4)-N-acetyl-beta-D-glucosaminyl-R alpha-(1,2)-L-fucosyltransferase (configuration-inverting)): GDP-L-fucose + beta-D-Galactosyl-(1->4)-N-acetyl-beta-D-glucosaminyl-R <=> GDP + alpha-L-Fucosyl-(1->2)-beta-D-galactosyl-(1->4)-N-acetyl-beta-D-glucosaminyl-R
